Sulfur metabolism

48 reactions in ModelSEED biochemistry, ordered through shared intermediates.

1. acetyl-CoA:L-serine O-acetyltransferase (rxn00423): Acetyl-CoA + L-Serine <=> CoA + O-Acetyl-L-serine. EC 2.3.1.30; dG'0 -1.6 +/- 0.0 kcal/mol (openTECR)
2. O3-acetyl-L-serine:hydrogen-sulfide 2-amino-2-carboxyethyltransferase (rxn00649): H2S + O-Acetyl-L-serine => Acetate + L-Cysteine. EC 2.5.1.47, 2.5.1.65
3. Succinyl-CoA:L-homoserine O-succinyltransferase (rxn01304): Succinyl-CoA + L-Homoserine => CoA + O-Succinyl-L-homoserine. EC 2.3.1.46
4. O4-succinyl-L-homoserine:hydrogen sulfide S-(3-amino-3-carboxypropyl)transferase (rxn05957): H2S + O-Succinyl-L-homoserine => Succinate + Homocysteine. EC 2.5.1.-, 2.5.1.48
5. L-homocysteine hydrogen-sulfide-lyase (deaminating; 2-oxobutanoate-forming) (rxn00949): H2O + Homocysteine <=> NH3 + H+ + 2-Oxobutyrate + H2S. EC 4.4.1.2
6. hydrogen-sulfide:acceptor oxidoreductase (rxn05904): 3 H2O + H2S + A <=> Sulfite + AH2. EC 1.8.99.1
7. Sulfite:ferricytochrome-c oxidoreductase (rxn00378): H2O + Sulfite + 2 Cytochrome c3+ <=> Sulfate + H+ + 2 Cytochrome c2+. EC 1.8.2.1
8. Trithionate thiosulfohydrolase (rxn01415): H2O + Trithionate => Sulfate + H+ + H2S2O3. EC 3.12.1.1
9. thiosulfate:cyanide sulfurtranserase (rxn01416): HCN + H2S2O3 => H+ + Sulfite + Thiocyanate. EC 2.8.1.1
10. Sulfite:oxygen oxidoreductase (rxn00383): H2O + O2 + Sulfite => H2O2 + Sulfate + H+. EC 1.8.3.1
11. Taurine, 2-oxoglutarate:O2 oxidoreductase (sulfite-forming) (rxn03630): O2 + 2-Oxoglutarate + Taurine => CO2 + Succinate + Sulfite + Aminoacetaldehyde. EC 1.14.11.17
12. hydrogen-sulfide:NADP+ oxidoreductase (rxn00623): 3 NADPH + 3 H+ + Sulfite => 3 H2O + 3 NADP + H2S. EC 1.8.1.2, 1.8.2.2
13. Hydrogen-sulfide:ferredoxin oxidoreductase (rxn14057): 3 H2O + H2S + 6 Oxidizedferredoxin <=> 6 H+ + Sulfite + 6 Reducedferredoxin. EC 1.8.7.1
14. AMP,sulfite:glutathione-disulfide oxidoreductase (adenosine-5'-phosphosulfate-forming) (rxn03983): AMP + H+ + Sulfite + Oxidized glutathione <=> 2 GSH + APS. EC 1.8.4.9
15. ATP:adenylylsulfate 3'-phosphotransferase (rxn00361): ATP + APS <=> ADP + 3-phosphoadenylylsulfate + H+. EC 2.7.1.25; dG'0 -0.3 +/- 2.1 kcal/mol (dGPredictor)
16. 3'-phosphoadenylyl-sulfate sulfohydrolase (rxn00359): H2O + 3-phosphoadenylylsulfate => Adenosine 3-5-bisphosphate + Sulfate + 2 H+. EC 3.6.1.9, 3.6.2.2; dG'0 -21.9 +/- 1.6 kcal/mol (dGPredictor)
17. alkanesulfonate, reduced-FMN:oxygen oxidoreductase (rxn07204): O2 + FMNH2 + Alkanesulfonate <=> H2O + FMN + Sulfite + RCHO. EC 1.14.14.5
18. sulfite reductase (NADH) (rxn30524): 3 NADH + 3 H+ + Sulfite => 3 H2O + 3 NAD + H2S
19. hydrogen-sulfide:flavocytochrome c oxidoreductase (rxn16341): H+ + 2 Cytochrome c3+ + H2S <=> S + 2 Cytochrome c2+. EC 1.8.2.3
20. Sulfur:oxygen oxidoreductase (rxn00565): H2O + O2 + S => H+ + Sulfite. EC 1.13.11.18
21. dimethylsulfoniopropionate demthylase (rxn25795): H+ + 5-Methyltetrahydrofolate + 3-Methylthiopropionate <=> Tetrahydrofolate + DMSP. EC 2.1.1.-, 2.1.1.269
22. S,S-Dimethyl-beta-propiothetin dimethyl-sulfide-lyase (rxn01876): DMSP => H+ + Acrylate + Methyl sulfide. EC 4.4.1.3
23. dimethyl sulfide:ferricytochrome-c2 oxidoreductase (rxn16342): H2O + Methyl sulfide + 2 Ferricytochrome c2 <=> 2 H+ + DMSO + 2 Ferrocytochrome c2. EC 1.8.2.4
24. dimethylsulfone reductase (rxn16340): H2O + NAD + DMSO <=> NADH + H+ + Dimethyl sulfone. EC 1.8.1.17
25. unnamed reaction (rxn40080): 2 O2 + 2 FMNH2 + Dimethyl sulfone => 2 H2O + 2 FMN + Formaldehyde + H+ + methanesulfonate
26. FMNH2-dependent monooxygenase (methanesulfonate) (rxn08468): O2 + FMNH2 + methanesulfonate => H2O + FMN + Formaldehyde + Sulfite. EC 1.14.14.34
27. 3'-Phospho-5'-adenylyl sulfate 3'-phosphohydrolase (rxn00360): H2O + 3-phosphoadenylylsulfate => Phosphate + APS. EC 3.1.3.7; dG'0 -6.7 +/- 2.1 kcal/mol (dGPredictor)
28. ATP:sulfate adenylyltransferase (rxn00379): PPi + APS => ATP + Sulfate + H+. EC 2.7.7.4; dG'0 -11.3 +/- 0.5 kcal/mol (openTECR)
29. ADP:sulfate adenylyltransferase (rxn00380): Phosphate + APS => ADP + Sulfate + H+. EC 2.7.7.5; dG'0 -12.0 +/- 0.4 kcal/mol (eQuilibrator)
30. Adenylylsulfate sulfohydrolase (rxn00381): H2O + APS => AMP + Sulfate + 2 H+. EC 3.6.2.1; dG'0 -19.6 +/- 0.3 kcal/mol (eQuilibrator)
31. Methanethiol:oxygen oxidoreductase (rxn01350): H2O + O2 + MTTL => H2O2 + Formaldehyde + H+ + H2S. EC 1.8.3.4
32. sulfide:quinone oxidoreductase (rxn40041): H2S + C15602 <=> Polysulfide + p-Hydroquinone. EC 1.8.5.-
33. H2:polysulfide oxidoreductase (rxn40203): H2 + Polysulfide <=> H2S. EC 1.12.98.4
34. methylated-thiol:coenzyme M methyltransferase (rxn16843): MTTL + CoM <=> H+ + H2S + Methyl CoM. EC 2.1.1.251
35. thiosulfate:6-decylubiquinone oxidoreductase (rxn04961): 2 H2S2O3 + Decylubiquinone <=> Tetrathionate + Decylubiquinol. EC 1.8.5.2
36. unnamed reaction (rxn40039): 2 H+ + Tetrathionate + 2 e- <=> 2 H2S2O3
37. Thiosulfate:dithioerythritol sulfurtransferase (rxn11645): H2S2O3 + DTE => H+ + Sulfite + H2S + Oxidized dithioerythritol. EC 2.8.1.5
38. sulfur:oxygen oxidoreductase (hydrogen-sulfide- and sulfite-forming) (rxn05093): 4 H2O + O2 + 4 S => 4 H+ + 2 Sulfite + 2 H2S. EC 1.13.11.55
39. adenosine 3',5'-bisphosphate,sulfite:oxidized-thioredoxin oxidoreductase (3'-phosphoadenosine-5'-phosphosulfate -forming) (rxn05239): 3-phosphoadenylylsulfate + trdrd <=> Adenosine 3-5-bisphosphate + H+ + Sulfite + trdox. EC 1.8.4.8
40. Trithionate: (acceptor) oxidoreductase (rxn05802): 3 H2O + Trithionate + A <=> 3 Sulfite + AH2. EC 1.8.99.3
41. Sulfur oxidoreductase (rxn11983): S + AH2 <=> H2S + A
42. donor:sulfur oxidoreductase (rxn06407): S + Donor <=> H2S + Oxidized donor. EC 1.97.1.3
43. AMP,sulfite:acceptor oxidoreductase (adenosine-5'-phosphosulfate-forming) (rxn11934): APS + FADH2 => FAD + AMP + H+ + Sulfite. EC 1.8.99.2
44. dimethyl sulfide:menaquinone oxidoreductase (rxn16343): H2O + Methyl sulfide + mql7 <=> DMSO + Menaquinol. EC 1.8.5.3
45. unnamed reaction (rxn40038): H2S2O3 + Menaquinol <=> H+ + Sulfite + H2S + mql7
46. methanesulfonate,NADH:oxygen oxidoreductase (rxn16355): NADH + O2 + H+ + methanesulfonate => H2O + NAD + Formaldehyde + Sulfite. EC 1.14.13.111
47. dimethyl sulfide,NADH:oxygen oxidoreductase (rxn16628): NADH + O2 + H+ + Methyl sulfide => H2O + NAD + Formaldehyde + MTTL. EC 1.14.13.131
48. unnamed reaction (rxn40040): 5 H2O + 8 Cytochrome c3+ + H2S2O3 <=> 2 Sulfate + 3 H+ + 8 Cytochrome c2+